MNXR199036: reaction in the MetaNetX namespace

Reaction: tomatidine (MNXM727963) = tomatine (MNXM740953)
Not balanced or not checked.
Compounds:
- tomatidine (MNXM727963; chebi:166999), C27H46NO2, charge 1, SMILES C[C@H]1CC[C@]2([NH2+]C1)O[C@H]1C[C@H]3[C@@H]4CC[C@H]5C[C@@H](O)CC[C@]5(C)[C@H]4CC[C@]3(C)[C@H]1[C@@H]2C
- tomatine (MNXM740953; chebi:9630), C50H83NO21, charge 0, SMILES C[C@H]1CC[C@]2(NC1)O[C@H]1C[C@H]3[C@@H]4CC[C@H]5C[C@@H](O[C@@H]6O[C@H](CO)[C@H](O[C@@H]7O[C@H](CO)[C@@H](O)[C@H](O[C@@H]8OC[C@@H](O)[C@H](O)[C@H]8O)[C@H]7O[C@@H]7O[C@H](CO)[C@@H](O)[C@H](O)[C@H]7O)[C@H](O)[C@H]6O)CC[C@]5(C)[C@H]4CC[C@]3(C)[C@H]1[C@@H]2C

The same reaction in each source database:
- KEGG R12850: Tomatidine <=> Tomatine
